Speculative model of the role of Ste7 ubiquitination (Ub) in the yeast pheromone pathway
Dynamic Ubiquitination of the Mitogen-activated Protein Kinase Kinase (MAPKK) Ste7 Determines Mitogen-activated Protein Kinase (MAPK) Specificity. Jillian H. Hurst, et al. J Biol Chem. 2013 Jun 28;288(26):18660-18671. PMC3696639, F8

Speculative model of the role of Ste7 ubiquitination (Ub) in the yeast pheromone pathway. Upon pheromone stimulation, the G-protein activates a kinase cascade that includes Ste20 (not shown), Ste11, Ste7, and the MAPKs Fus3 and Kss1. The MAPKs phosphorylate transcription factors in the nucleus, including Ste12 (promotes mating, not shown) and Tec1 (promotes invasive growth). Ste7 is directly ubiquitinated by SCF/Cdc4 (this work). When Ste11 or SCF is not active, cellular pools of Ste7 are stabilized (). When Ubp3 is not active, there is an accumulation of polyubiquitinated Ste7 (). Also indicated are three mechanisms that promote pheromone pathway specificity (green lines). First, Fus3 phosphorylates Tec1, which is then desumoylated, ubiquitinated, and degraded (–, , ). Loss of Tec1 prevents transcription of genes necessary for invasive growth. However, Kss1 activity is still elevated in cells that lack functional Fus3 (, , , ), pointing to additional mechanisms of cross-pathway inhibition upstream of the MAPKs. A second mechanism of cross-pathway inhibition requires Fus3 phosphorylation of Ste7 (). When Ste7 is phosphorylated, Kss1 is less active (). A third mechanism depends on Fus3 phosphorylation of Ubp3. When Ubp3 is phosphorylated, Kss1 is again less active (this work). Thus, feedback phosphorylation of either Ste7 or Ubp3 preserves Fus3 signaling and limits inappropriate activation of a competing MAPK, Kss1.
